Candidate Homo sapiens genes, from OCR of the figure and alias matching: PAX8, BRAF, PTEN, TP53, CTNNB1
Candidate Mus musculus genes, from OCR of the figure and alias matching: ras, Pax8, Braf, Pten, Ctnnb1

Caption: Schematic representation of thyroid cancer hystotypes and their causative genetic events. Papillary (PTC), Follicular (FTC) and Anaplastic Thyroid carcinomas (ATC) originate from thyroid follicular cells. PTCs display BRAF (V600E substitution) and/or Rat Sarcoma (RAS) mutations as well as Rearrangement During Transfection (RET)/PTC rearrangements. FTCs present PPARc/Pax8 rearrangements, RAS, mutations and PTEN inactivating mutations or deletions. ATCs are characterized by PTEN and CTNNB1 mutations and p53 inactivation. Furthermore, ATCs may arise from FTCs and PTCs as a result of p53 loss of function, dysregulation of the PTEN/PI3K/AKT pathway or additional genetic alterations. Dashed lines indicate genes and mechanisms involved in progression to ATC.
Paper: New Insights in Thyroid Cancer and p53 Family Proteins. Livia Manzella, et al. Int J Mol Sci. 2017 Jun;18(6):1325. PMC5486146, F1
Pathway figure: Thyroid cancer hystotypes and their causative genetic events
